tetrahydromethanopterin S-methyltransferase subunit A
KEGG ortholog K00577
Symbol: mtrA
EC: 7.2.1.4

## Reactions catalysed
  5-Methyl-5,6,7,8-tetrahydromethanopterin + Coenzyme M + 2 Sodium cation(side 1) <=> 5,6,7,8-Tetrahydromethanopterin + 2-(Methylthio)ethanesulfonate + 2 Sodium cation(side 2) (R04347)
  5-Methyl-H4SPT + Coenzyme M + 2 Sodium cation(side 1) <=> Tetrahydrosarcinapterin + 2-(Methylthio)ethanesulfonate + 2 Sodium cation(side 2) (R12291)

## Pathways
  Methane metabolism (map00680)
  Metabolic pathways (map01100)
  Microbial metabolism in diverse environments (map01120)
  Carbon metabolism (map01200)

## Modules
  Methanogenesis, acetate => methane (M00357)
  Methanogenesis, CO2 => methane (M00567)

## Functional classification
  Enzymes > 7. Translocases > 7.2  Catalysing the translocation of inorganic cations > 7.2.1  Linked to oxidoreductase reactions > 7.2.1.4  tetrahydromethanopterin S-methyltransferase

## Cross-references
  COG: COG4063
  GO: 0030269

## References
  Hippler B and Thauer RK. The energy conserving methyltetrahydromethanopterin:coenzyme M methyltransferase complex from methanogenic archaea: function of the subunit MtrH. FEBS Lett 449:165-8 (1999) doi:10.1016/s0014-5793(99)00429-9
  Welander PV and Metcalf WW. Loss of the mtr operon in Methanosarcina blocks growth on methanol, but not methanogenesis, and reveals an unknown methanogenic pathway. Proc Natl Acad Sci U S A 102:10664-9 (2005) doi:10.1073/pnas.0502623102
